Pathway figure: De novo transcriptome analysis unravels tissue-specific expression of candidate genes involved in major secondary metabolite biosynthetic pathways of Plumbago zeylanica: implication for pharmacological potential
Paper: De novo transcriptome analysis unravels tissue-specific expression of candidate genes involved in major secondary metabolite biosynthetic pathways of Plumbago zeylanica: implication for pharmacological potential. Balachandran Karpaga Raja Sundari, et al. 3 Biotech. 2020 Jun;10(6):271. PMC7260346, F2

Caption: KEGG pathway map showing metabolites and differentially expressed key unigenes assigned to “Phenylpropanoid biosynthesis” pathway. The fully shaded red boxes represent gene transcripts with high expression in roots of P. zeylanica. The red colored column also indicates the biosynthesis of specific metabolic compounds at high level. This color-coded map corresponds to map00940 in the KEGG database
